In Parkinson's patient-derived dopamine neurons, the triplication of Alpha-synuclein locus induces distinctive firing pattern by impeding D2 receptor autoinhibition
In Parkinson's patient-derived dopamine neurons, the triplication of α-synuclein locus induces distinctive firing pattern by impeding D2 receptor autoinhibition. Min Lin, et al. Acta Neuropathol Commun. 2021;9:107. PMC8185945, F9a

The transcriptome network and immunostaining for D2R and GIRK channels. a D2R pathway showed overall upregulation in AST-derived dopamine neurons with most elements in the D2R signaling cascade, such as Gβγ, increased in relative expression (red). Green indicates downregulation and gray indicates no change. Key to abbreviations provided in Additional file : Table S1. b A transcriptome network for GIRK in AST-derived neurons. Overall, there was an increase in this network. Red indicates that the transcript is increased in abundance and blue indicates that transcript is decreased in relative abundance compared to NAS. Gray indicates an entity or gene that was not measured or detected in derived neurons. Abbreviations are provided in B. c Analysis of bulk RNA sequencing of AST-derived dopamine neurons (n = 3) and NAS-derived dopamine neurons (n = 3) revealed 1512 differetially expressed genes with 916 decreased in AST-dervied dopamine neurons (log2(Fold change) < -1, p < 0.05) and 596 increased in AST-derived dopamine neurons (log2(Fold change > 1, p < 0.05). d Gene set enrichment analysis (GSEA) depicted as a volcano plot revealed genes associated with dopamine/Gs signaling were upregulated in AST-derived vs NAS-derived dopamine neurons (Median fold change > 1.5, p < 0.05). e Immunostaining for GIRK2 channel (Kir3.2) and D2R after 5 months differentiation of NAS and AST. f top. Parallel immunostaining via a blinded experimental design, revealed a lower Kir3.2 expression in AST-derived neurons than in NAS-derived neurons (t257 = 14.01, p < 0.001, two-tailed Student's t tests, n: NAS = 126, AST = 133). Bottom. Parallel immunostaining showed a reduced D2R expression in the AST-derived neurons compared with NAS-derived neurons (t259 = 13.59, p < 0.001, two-tailed Student's t tests, n: NAS = 136, AST = 125)

Text mining of the figure suggests these Homo sapiens genes: MAPK8, DRD2, GNAI1, SRC, FGR, FYN, YES1, RAC1, RNASE1, VAV2, GNG10, GNG11, GNG12, GNG13, GNG2, GNG3, GNG4, GNG5, GNG7, GNG8, GNGT1, GNGT2, SUCLG2, GNB1, GNB2, GNB3, GNB4, GNB5, CDC42, PRRT2, PRKCA, PRKCB, PRKCD, PRKCE, PRKCG, PRKCH, PRKCI, PRKCQ, PRKCZ, PRKD3, MAP3K10, MAPK9, MAPK10, MAPK14, PIK3CA, PIK3CB, PIK3CD, PIK3CG, PIK3R3, PIK3R4, PIK3R5, PIK3R6, PIK3R1, PIK3R2, PDPK1, MAP2K7, MAP2K6, PLCG1, KRAS, HRAS, NRAS, JUN, JUNB, JUND, FOS, FOSB, FOSL1, FOSL2, BDNF, BDNF-AS, SLC18A2, RASGRF1, RASGRP1, ITPR1, SHC1, MAPK1, MAPKAPK3, MAP2K2, MAPKAPK2, GRB2, SOS1, GAB1, PIGU, MAP2K1, MAPK3
